Curated chemical-gene interactions, Comparative Toxicogenomics Database
Organism: organism not stated

The compound results in decreased activity of protein:
- AKR1C3 (PMID 37666442)

Compound: aromadedrin (MeSH C080220)
